A biosynthetic gene cluster
Organism: Aspergillus calidoustus (NCBI taxon 454130)
Biosynthetic class: terpene; PKS
Locus: CDMC01000002.1, positions 3476615-3495862. Evidence linking the locus to the compound: Knock-out studies
Annotation: completeness unknown, quality questionable.

Genes, in cluster order
- ASPCAL02977 (CEN60541.1; 2359 aa, - strand): hypothetical protein. predicted role: biosynthetic; domain order PKS_KS(Iterative-KS) - PKS_AT - PKS_DH - PKS_ER - PKS_KR - PKS_PP
- ASPCAL02978 (CEN60542.1; 528 aa, + strand): hypothetical protein
- ASPCAL02979 (CEN60543.1; 523 aa, - strand): hypothetical protein. predicted role: biosynthetic, additional
- ASPCAL02980 (CEN60544.1; 524 aa, + strand): hypothetical protein. predicted role: biosynthetic, additional; domains p450
- ASPCAL02981 (CEN60545.1; 308 aa, + strand): hypothetical protein. predicted role: biosynthetic, additional; domains PF00561, Abhydrolase_6

References: PMID 34468074, doi:10.1002/anie.202108970

This cluster makes calidoustene A, calidoustene B, calidoustene C (MIBiG BGC0002266).

Compounds
- calidoustene A: SMILES CC1(C)CCC[C@@]2(C)[C@H]1[C@H](OC(=O)/C=C/C=C/CO)C=C1COC(=O)[C@@]12O; database ids npatlas:NPA033273
- calidoustene B: SMILES CC1(C)CCC[C@@]2(C)[C@H]1[C@H](OC(=O)/C=C/C=C/C=C/C=O)C=C1COC(=O)[C@@]12O; database ids npatlas:NPA033274
- calidoustene C: SMILES C/C=C/C=C/C=C/C(=O)O[C@@H]1C=C2C(=O)O[C@@H](O)[C@]2(O)[C@@]2(C)CCCC(C)(C)[C@H]12; database ids npatlas:NPA033275